EC 1.14.18.1: tyrosinase (BRENDA) (part 15 of 21)
Reaction: 2 L-dopa + O2 = 2 dopaquinone + 2 H2O

Zhu, Z.; Zhan, L. Characterization of polyphenol oxidase from water caltrop (Trapa acornis Nakano) fruits (2010), J. Food Biochem., 34, 1125-1140.
Organisms: Trapa acornis
Protein: water caltrop
Substrates and products: 2 catechol + O2 -> 2 1,2-benzoquinone + 2 H2O (most suitable substrate); caffeic acid + O2 -> caffeoyl quinone + H2O (31% activity at 2.5 mM substrate concentration); chlorogenic acid + O2 -> ?; gallic acid + O2 -> ? (39% activity at 2.5 mM substrate concentration); L-tyrosine + O2 -> L-DOPA + H2O; pyrogallol + O2 -> ?
Activators (+): CaCl2 (373.5% relative activity at 5 mM); MnSO4 (488.1% relative activity at 10 mM); SDS (342.4% relative activity at 10 mM); Triton X-100 (121% relative activity at 5 mM)
Inhibitors (-): ascorbic acid (17.6% residual activity at 1 mM); Citric acid (26% residual activity at 1 mM); EDTA (53.3% residual activity at 0.5 mM); L-cysteine (10.8% residual activity at 0.5 mM); NaCl (39.6% residual activity at 0.5 mM); reduced glutathione (42% residual activity at 1 mM); Thiourea (9.6% residual activity at 1 mM); Triton X-100 (42.5% residual activity at 10 mM)
KM: 15.4 mM for catechol (at pH 6.0, 20°C); 21.2 mM for gallic acid (at pH 7.0, 30°C); 57 mM for pyrogallol (at pH 7.0, 30°C); 77 mM for L-tyrosine (at pH 5.8, 30°C); 129.5 mM for chlorogenic acid (at pH 7.0, 30°C); 174.5 mM for caffeic acid (at pH 6.0, 20°C)
Localisation: chloroplast
Source tissue: fruit
pH optimum: 5 (for L-tyrosine); 6 (for catechol and caffeic acid); 7 (for gallic acid, chlorogenic acid and pyrogallol); 8 (for L-tyrosine)
pH range: 3-9 (enzyme activity decreases below pH 5.0 or above pH 8.0, however, the enzyme is still active at pH 3.0 and pH 9.0. PPO remains 77.96, 60.05 and 52.24% of its original activity between pH 5.0 and pH 7.0 using catechol, L-tyrosine and pyrogallol as substrates, respectively, and loses more than 57% of activity when using caffeic acid, gallic acid and chlorogenic acid as substrates at their optimum pH values)
Temperature optimum: 20 °C (for catechol and caffeic acid); 30 °C (for gallic acid, chlorogenic acid, L-tyrosine and pyrogallol)
Thermal stability: 20-70 °C (PPO is stable at 20°C and 30°C for 20 min, and then the enzyme activity gradually decreases as time goes on. A decreased activity of 14.6% and 30% is observed after 50 min, respectively. The enzyme activity rapidly reduces at 40°C and 50°C as time goes on. After 50 min, the rudimental activities are only 43.7 and 10.6% of its original activity. The enzyme activity is nearly exhausted at 60°C and 70°C after 5 min)
Purification: ammonium sulfate precipitation
Names used: polyphenol oxidase; PPO

Ni Eidhin, D.; Degn, P.; Obeirne, D. Characterization of polyphenol oxidase from rooster potato (Solanum tuberosum cv Rooster) (2010), J. Food Biochem., 34, 13-30.
Organisms: Solanum tuberosum
Protein: cultivar Rooster, rooster potato
Natural substrates and products: the partially purified enzyme has both cresolase and catecholase activity. Activity is lower toward monophenols than diphenols
Substrates and products: (-)-epicatechin + O2 -> ? (119% activity at 2.5 mM substrate concentration); 2 catechol + O2 -> 2 1,2-benzoquinone + 2 H2O (100% activity at 10 mM substrate concentration); 4-methylcatechol + O2 -> 4-methyl-1,2-benzoquinone + H2O (highest activity, 183% activity at 10 mM substrate concentration); caffeic acid + O2 -> caffeoyl quinone + H2O (31% activity at 2.5 mM substrate concentration); DL-DOPA + O2 -> dopaquinone + H2O (39% activity at 2.5 mM substrate concentration); L-tyrosine + O2 -> L-DOPA + H2O (very low activity, 6% activity at 2.5 mM substrate concentration); no activity with ferulic acid and phenol; p-cresol + O2 -> ? (20% activity at 2.5 mM substrate concentration); pyrogallol + O2 -> ? (92% activity at 10 mM substrate concentration)
Activators (+): SDS (172% activity at 10 mM)
Inhibitors (-): ascorbic acid (effective inhibitor, 99% inhibition at 1 mM); benzoic acid (9% residual activity at 10 mM); borax (71% residual activity at 10 mM); CaCl2 (69% residual activity at 10 mM); Citric acid (10% residual activity at 10 mM); EDTA (57% residual activity at 10 mM); L-cysteine (complete inhibition at 1 mM); N-acetyl-L-cysteine (1% residual activity at 1 mM); NaCl (84% residual activity at 10 mM); potassium sorbate (78% residual activity at 10 mM); Sodium metabisulfite (complete inhibition at 1 mM; effective inhibitor, complete inhibition at 1 mM); succinic acid (35% residual activity at 10 mM)
Specific activity: the specific activity of the crude enzyme is 264 units/mg protein, the specific activity of the 64fold purified enzyme is16853 units/mg protein using 50 mM catechol as substrate in 50 mM sodium phosphate buffer, pH 7.0, at 25°C, one unit of PPO activity is defined as the change in absorbance of 0.001 per minute per ml of enzyme
pH optimum: 6-6.5
pH range: 4.5-7.5
Temperature optimum: 30 °C
pH stability: 2.5-3.5 (the enzyme is most unstable at pH 2.5-3.5 retaining less than 10% of original activity after 2 h); 6-7.5 (more than 50% activity is retained during storage for 72 h at pH 6.0-7.5)
Thermal stability: 20-80 °C (residual activity is higher than 50% after incubation at 20°C for 72 h, at 30°C for 48 h, at 40°C for 24 h, at 50°C for 2 h, and at 60°C for 15 min. Heating at 80°C for 15 min inactivates the enzyme)
Purification: ammonium sulfate precipitation, phenyl Sepharose column chromatography, ion exchange chromatography, and hydroxyapatite column chromatography
Names used: polyphenol oxidase; PPO

Genta, F.A.; Souza, R.S.; Garcia, E.S.; Azambuja, P. Phenol oxidases from Rhodnius prolixus: temporal and tissue expression pattern and regulation by ecdysone (2010), J. Insect Physiol., 56, 1253-1259.
Organisms: Rhodnius prolixus
Substrates and products: L-DOPA + O2 -> dopaquinone + H2O
Expression: down-regulated (in larval hemolymph, phenol oxidase diminishes until day 7, and then recovers by day 14 after a blood meal); up-regulated (in larval fat body, phenol oxidase peaks occur at 7, 12 and 16 days after a blood meal, in the anterior midgut tissue phenol oxidase peaks on day 9 and just before ecdysis)
Source tissue: anterior midgut (tissue with the major amount of phenol oxidase activity); fat body; hemolymph; larva (5th instar nymph)
Names used: phenol oxidases; tyrosinase

Sendovski, M.; Kanteev, M.; Ben-Yosef, V.S.; Adir, N.; Fishman, A. First structures of an active bacterial tyrosinase reveal copper plasticity (2011), J. Mol. Biol., 405, 227-237.
Organisms: Priestia megaterium
Protein: B2ZB02
Substrates and products: L-tyrosine + O2 -> dopachrome + H2O
Metals and ions: Cu2+ (tyrosinase is a member of the type 3 copper enzyme family, two Cu2+ ions serveas the major cofactors within the active site)
Inhibitors (-): kojic acid (i.e. 5-hydroxy-2-(hydroxymethyl)-g-pyrone)
Variants: R209H (the mutant possesses a higher monophenolase/diphenolase activity ratio than the wild type enzyme)
Subunits: homodimer (2 * 35000, X-ray crystallography)
Molecular weight: 35000 Da (2 * 35000, X-ray crystallography); 70000 Da (gel filtration)
Crystal structure: hanging drop vapor diffusion method
Cloning: expressed in Escherichia coli BL21 cells
Names used: tyr; tyrosinase

Chatzistathis, T.; Therios, I.; Diamantidis, G. Polyphenol oxidase activity of two olive (Olea europaea L.) cultivars as an early criterion of Mn toxicity (2010), J. Sci. Food Agric., 90, 676-682.
Organisms: Olea europaea
Protein: cultivars Picual and FS-17
Expression: up-regulated (under excess Mn2+ (1.28 mM), PPO activity gradually increases with time and linearly increases with the increase of Mn2+ concentration in the leaves of both cultivars)
Source tissue: leaf
Names used: polyphenol oxidase; PPO

Newman, S.M.; Tantasawat, P.; Steffens, J.C. Tomato polyphenol oxidase B is spatially and temporally regulated during development and in response to ethylene (2011), Molecules, 16, 493-517.
Organisms: Solanum lycopersicum
Expression: down-regulated (the PPO B expression levels in all leaf tissues subsequently decline in older leaves); up-regulated (in most organs, PPO B expression is highest in young tissues and decreases with age, and in most tissues, expression is strongest in vascular tissues and abscission zones. PPO expression is induced by ethylene treatment (using 1 mM ethephon))
Source tissue: fruit; leaf; not detected in roots; stem
Names used: polyphenol oxidase B; PPO B

Takahashi, T.; Miyazawa, M. Tyrosinase inhibitory activities of cinnamic acid analogues (2010), Pharmazie, 65, 913-918.
Organisms: Agaricus bisporus
Natural substrates and products: L-DOPA + O2 -> dopaquinone + H2O; L-tyrosine + O2 -> L-DOPA + H2O
Inhibitors (-): 3,4-dimethoxycinnamic acid (2.5% inhibition at 0.33 mM); 3,4-dimethoxydihydrocinnamic acid (20.2% inhibition at 1 mM); 4-coumaric acid (74.4% inhibition at 0.33 mM); 4-methoxycinnamic acid (55.2% inhibition at 1 mM); 5-hydroxy-2-(hydroxymethyl)-4H-pyran-4-one; arbutin; caffeic acid (6.6% inhibition at 1 mM); Cinnamic acid (49.3% inhibition at 1 mM); dihydro-4-coumaric acid (19.6% inhibition at 1 mM); dihydro-4-methoxycinnamic acid (46.4% inhibition at 1 mM); dihydrocaffeic acid (2.7% inhibition at 1 mM); dihydrocinnamic acid (40.5% inhibition at 1 mM); dihydroferulic acid (17.9% inhibition at 1 mM); dihydroisoferulic acid (60.6% inhibition at 0.33 mM); dihydrosinapic acid (22.6% inhibition at 1 mM); ferulic acid (3.3% inhibition at 0.33 mM); isoferulic acid (77.8% inhibition at 0.33 mM); Sinapic acid (1.6% inhibition at 1 mM)
IC50: 0.0516 mM for 5-hydroxy-2-(hydroxymethyl)-4H-pyran-4-one (in 0.1 M phosphate buffer (pH 7.0), at 37°C); 0.1149 mM for isoferulic acid (in 0.1 M phosphate buffer (pH 7.0), at 37°C); 0.1156 mM for 4-coumaric acid (in 0.1 M phosphate buffer (pH 7.0), at 37°C); 0.1957 mM for dihydroisoferulic acid (in 0.1 M phosphate buffer (pH 7.0), at 37°C); 0.2105 mM for arbutin (in 0.1 M phosphate buffer (pH 7.0), at 37°C); 0.8617 mM for 4-methoxycinnamic acid (in 0.1 M phosphate buffer (pH 7.0), at 37°C); 1 mM for caffeic acid (IC50 above 1.0 mM in 0.1 M phosphate buffer (pH 7.0), at 37°C); 1 mM for ferulic acid (IC50 above 1.0 mM in 0.1 M phosphate buffer (pH 7.0), at 37°C); 1 mM for Cinnamic acid (IC50 above 1.0 mM in 0.1 M phosphate buffer (pH 7.0), at 37°C); 1 mM for Sinapic acid (IC50 above 1.0 mM in 0.1 M phosphate buffer (pH 7.0), at 37°C); 1 mM for 3,4-dimethoxycinnamic acid (IC50 above 1.0 mM in 0.1 M phosphate buffer (pH 7.0), at 37°C); 1 mM for dihydrocaffeic acid (IC50 above 1.0 mM in 0.1 M phosphate buffer (pH 7.0), at 37°C); 1 mM for dihydrocinnamic acid (IC50 above 1.0 mM in 0.1 M phosphate buffer (pH 7.0), at 37°C); 1 mM for dihydro-4-coumaric acid (IC50 above 1.0 mM in 0.1 M phosphate buffer (pH 7.0), at 37°C); 1 mM for dihydro-4-methoxycinnamic acid (IC50 above 1.0 mM in 0.1 M phosphate buffer (pH 7.0), at 37°C); 1 mM for dihydroferulic acid (IC50 above 1.0 mM in 0.1 M phosphate buffer (pH 7.0), at 37°C); 1 mM for 3,4-dimethoxydihydrocinnamic acid (IC50 above 1.0 mM in 0.1 M phosphate buffer (pH 7.0), at 37°C); 1 mM for dihydrosinapic acid (IC50 above 1.0 mM in 0.1 M phosphate buffer (pH 7.0), at 37°C)
Names used: tyrosinase

Shimizu, M.M.; Melo, G.A.; Brombini Dos Santos, A.; Bottcher, A.; Cesarino, I.; Araujo, P.; Magalhaes Silva Moura, J.C.; Mazzafera, P. Enzyme characterisation, isolation and cDNA cloning of polyphenol oxidase in the hearts of palm of three commercially important species (2011), Plant Physiol. Biochem., 49, 970-977.
Organisms: Bactris gasipaes, Euterpe edulis, Euterpe oleracea
Protein: common name Pupunha [Bactris gasipaes]; Q45NF5 (common name Jucara) [Euterpe edulis]; Q3YJ63 (common name Acai) [Euterpe oleracea]
Substrates and products: 4-methylcatechol + O2 -> 4-methyl-1,2-benzoquinone + H2O (good substrate) [Euterpe oleracea, Bactris gasipaes, Euterpe edulis]; caffeic acid + O2 -> ? [Euterpe oleracea, Bactris gasipaes, Euterpe edulis]; catechin + O2 -> ? [Euterpe oleracea, Bactris gasipaes, Euterpe edulis]; catechol + O2 -> ? [Euterpe oleracea, Bactris gasipaes, Euterpe edulis]; chlorogenic acid + O2 -> ? (best substrate) [Euterpe oleracea, Bactris gasipaes, Euterpe edulis]; coumaric acid + O2 -> ? [Euterpe oleracea, Bactris gasipaes, Euterpe edulis]; dopamine + O2 -> ? [Euterpe oleracea, Bactris gasipaes, Euterpe edulis]; hydroxyquinone + O2 -> ? [Euterpe oleracea, Bactris gasipaes, Euterpe edulis]; L-DOPA + O2 -> ? [Euterpe oleracea, Bactris gasipaes, Euterpe edulis]; L-tyrosine + O2 -> L-DOPA + H2O [Euterpe oleracea, Bactris gasipaes, Euterpe edulis]; protocatechuic acid + O2 -> ? [Euterpe oleracea, Bactris gasipaes, Euterpe edulis]; syringaldazine + O2 -> ? [Euterpe oleracea, Bactris gasipaes, Euterpe edulis]
Activators (+): SDS [Euterpe oleracea, Bactris gasipaes, Euterpe edulis]
Inhibitors (-): cetyl trimethylammonium bromide [Bactris gasipaes, Euterpe edulis, Euterpe oleracea]; Salicylhydroxamic acid (reversible competitive inhibition) [Bactris gasipaes, Euterpe edulis, Euterpe oleracea]; tropolone [Bactris gasipaes, Euterpe edulis, Euterpe oleracea]
Ki: 0.00125 mM for tropolone (pH 6.0, 30°C) [Euterpe oleracea]; 0.00196 mM for Salicylhydroxamic acid (pH 6.0, 30°C) [Euterpe oleracea]; 0.00282 mM for Salicylhydroxamic acid (pH 6.0, 30°C) [Euterpe edulis]; 0.00655 mM for tropolone (pH 6.0, 30°C) [Euterpe edulis]
KM: 0.53 mM for chlorogenic acid (pH 6.0, 30°C) [Bactris gasipaes]; 1.19 mM for chlorogenic acid (pH 6.0, 30°C) [Euterpe edulis]; 1.91 mM for chlorogenic acid (pH 6.0, 30°C) [Euterpe oleracea]
Source tissue: apical meristem (palmito, the edible part of the apical meristem of palms) [Euterpe oleracea, Bactris gasipaes, Euterpe edulis]; leaf [Euterpe oleracea, Bactris gasipaes, Euterpe edulis]; stem [Euterpe oleracea, Bactris gasipaes, Euterpe edulis]
pH optimum: 6 [Euterpe oleracea, Bactris gasipaes, Euterpe edulis]
pH range: 5-7 [Euterpe oleracea, Bactris gasipaes, Euterpe edulis]
Temperature optimum: 25-30 °C [Euterpe oleracea, Bactris gasipaes, Euterpe edulis]
Thermal stability: 50-90 °C (about 20% loss of activity after 35 min at 50°C, about 30% loss of activity after 5 min at 70°C, about 80% loss of activity after 5 min at 90°C) [Euterpe oleracea]; 50-90 °C (about 20% loss of activity after 35 min at 50°C, about 35% loss of activity after 5 min at 70°C, about 90% loss of activity after 5 min at 90°C) [Euterpe edulis]; 50-90 °C (sharp loss of activity (about 50%) after 15 min at 50°C and 5 min at 70°C, no activity after 5 min at 90°C) [Bactris gasipaes]
Purification: partial purification by G25 Sephadex gel filtration [Euterpe oleracea, Bactris gasipaes, Euterpe edulis]
Names used: polyphenol oxidase [Euterpe oleracea, Bactris gasipaes, Euterpe edulis]; PPO [Euterpe oleracea, Bactris gasipaes, Euterpe edulis]; PPO1 [Euterpe oleracea, Bactris gasipaes, Euterpe edulis]

Diwakar, S.K.; Mishra, S.K. Purification and biochemical characterization of ionically unbound polyphenol oxidase from Musa paradisiaca leaf (2011), Prep. Biochem. Biotechnol., 41, 187-200.
Organisms: Musa x paradisiaca
Substrates and products: 2 catechol + O2 -> 2 1,2-benzoquinone + 2 H2O; 4-methylcatechol + O2 -> 4-methyl-1,2-benzoquinone + H2O
Metals and ions: Cu2+ (enhances enzyme activity); Fe2+ (enhances enzyme activity); Hg2+ (enhances enzyme activity); Mn2+ (enhances enzyme activity); Ni2+ (enhances enzyme activity)
Activators (+): ferrulic acid (enhances enzyme activity); protocatechuate (enhances enzyme activity)
Inhibitors (-): 2-mercaptoethanol; 5-hydroxy-2-(hydroxymethyl)-4H-pyran-4-one; ascorbic acid; Co2+; EDTA; K+; L-cysteine; Na+; Sodium azide
KM: 8 mM for catechol (pH 7.0, 50°C); 10 mM for 4-methylcatechol (pH 7.0, 50°C)
Source tissue: leaf
Subunits: monomer (1 * 40000, SDS-PAGE)
Molecular weight: 40000 Da (gel filtration)
pH optimum: 7
pH range: 4-9
Temperature optimum: 50 °C
Temperature range: 30-90 °C
Thermal stability: 60-75 °C (in the range from 60 to 75°C, the half-life of the enzyme reaches from 17 to 77 min)
Purification: ammonium sulfate precipitation and Sephadex G-100 gel filtration
Names used: polyphenol oxidase; PPO

Goldfeder, M.; Egozy, M.; Shuster Ben-Yosef, V.; Adir, N.; Fishman, A. Changes in tyrosinase specificity by ionic liquids and sodium dodecyl sulfate (2013), Appl. Microbiol. Biotechnol., 97, 1953-1961.
Organisms: Priestia megaterium
Protein: B2ZB02
Natural substrates and products: L-Dopa + O2 -> L-dopaquinone + H2O; L-tyrosine + O2 -> L-dopaquinone + H2O
Substrates and products: 2 catechol + O2 -> 2 1,2-benzoquinone + 2 H2O; phenol + O2 -> ?
Metals and ions: copper (a type 3 copper protein)
Activators (+): 1-butyl-3-methylimidazolium tetrafluoroborate (in the presence of 1-butyl-3-methylimidazolium tetrafluoroborate the selectivity of tyrosinase is altered, and the ratio of monophenolase/diphenolase activity increases by up to 5fold); ethylammonium nitrate (in the presence of ethylammonium nitrate the selectivity of tyrosinase is altered, and the ratio of monophenolase/diphenolase activity increases by up to 5fold); SDS (the addition of SDS at levels of 2-50 mM increases the activity of the enzyme by 2fold towards the natural substrates L-tyrosine and L-Dopa and 15-20fold towards the non-native phenol and catechol)
Inhibitors (-): 1-ethyl-3-methylimidazolium ethyl sulfate (in the presence of 10 or 20% (w/v) 1-ethyl-3-methylimidazolium ethyl sulfate, the activity decreases dramatically and becomes negligible)
Variants: R209H (the mutant has a 45fold increase in activity towards phenol in the presence of SDS compared to the wild type enzyme)
Cloning: expressed in Escherichia coli BL21 cells
Names used: diphenolase; monophenolase; tyr

Munoz-Munoz, J.L.; Berna, J.; Garcia-Molina, M.d.e.l..M.; Garcia-Molina, F.; Garcia-Ruiz, P.A.; Varon, R.; Rodriguez-Lopez, J.N.; Garcia-Canovas, F. Hydroxylation of p-substituted phenols by tyrosinase: further insight into the mechanism of tyrosinase activity (2012), Biochem. Biophys. Res. Commun., 424, 228-233.
Organisms: Agaricus bisporus
Natural substrates and products: L-tyrosine + O2 -> dopaquinone + H2O
Substrates and products: 4-bromophenol + O2 -> ?; 4-chlorophenol + O2 -> 4-chloro-1,2-quinone + H2O; 4-ethoxyphenol + O2 -> ?; 4-fluorophenol + O2 -> ?; 4-hydroxyanisole + O2 -> 3,4-dihydoxyanisol + H2O; 4-hydroxybenzaldehyde + O2 -> ?; 4-iodophenol + O2 -> ?; 4-Methylphenol + O2 -> ?; 4-tert-butylphenol + O2 -> ?; phenol + O2 -> ?; tyramine + O2 -> ?
Metals and ions: copper (contains copper)
KM: 0.08 mM for 4-hydroxyanisole (pH and temperature not specified in the publication); 0.17 mM for 4-ethoxyphenol (pH and temperature not specified in the publication); 0.38 mM for 4-Methylphenol (pH and temperature not specified in the publication); 0.41 mM for 4-Fluorophenol (pH and temperature not specified in the publication); 0.45 mM for 4-tert-butylphenol (pH and temperature not specified in the publication); 0.6-1 mM for phenol (pH and temperature not specified in the publication); 1.14 mM for 4-hydroxybenzaldehyde (pH and temperature not specified in the publication); 1.87 mM for 4-Chlorophenol (pH and temperature not specified in the publication); 1.98 mM for 4-Bromophenol (pH and temperature not specified in the publication); 2.02 mM for 4-iodophenol (pH and temperature not specified in the publication)
kcat: 0.19 s-1 for 4-hydroxybenzaldehyde (pH and temperature not specified in the publication); 2.73 s-1 for 4-iodophenol (pH and temperature not specified in the publication); 4.6 s-1 for 4-Chlorophenol (pH and temperature not specified in the publication); 5.61 s-1 for 4-tert-butylphenol (pH and temperature not specified in the publication); 6.9 s-1 for 4-Bromophenol (pH and temperature not specified in the publication); 10.54 s-1 for 4-Fluorophenol (pH and temperature not specified in the publication); 14.36 s-1 for phenol (pH and temperature not specified in the publication); 14.76 s-1 for 4-Methylphenol (pH and temperature not specified in the publication); 202.2 s-1 for 4-ethoxyphenol (pH and temperature not specified in the publication); 274.9 s-1 for 4-hydroxyanisole (pH and temperature not specified in the publication)
Names used: o-diphenol: O2 oxidoreductase; polyphenol oxidase

Connor, K.L.; Colabroy, K.L.; Gerratana, B. A heme peroxidase with a functional role as an L-tyrosine hydroxylase in the biosynthesis of anthramycin (2011), Biochemistry, 50, 8926-8936.
Organisms: Streptomyces refuineus
Natural substrates and products: L-tyrosine + H2O2 -> 3,4-dihydroxy-L-phenylalanine
Cofactors: heme b (dependent on); tetrahydrobiopterin
Inhibitors (-): H2O2 (the enzyme becomes inactivated by hydrogen peroxide during catalysis)
KM: 0.45 mM for L-tyrosine (at pH 8.0 and 37°C); 1 mM for H2O2 (at pH 8.0 and 37°C)
kcat: 0.576 s-1 for L-tyrosine (at pH 8.0 and 37°C); 1.5 s-1 for H2O2 (at pH 8.0 and 37°C)
kcat/KM: 1.2 mM-1 s-1 for L-tyrosine (at pH 8.0 and 37°C); 1.5 mM-1 s-1 for H2O2 (at pH 8.0 and 37°C)
Subunits: monomer (1 * 33600, calculated from amino acid sequence); monomer (1 * 37900, SDS-PAGE)
Molecular weight: 33600 Da (1 * 33600, calculated from amino acid sequence); 37900 Da (1 * 37900, SDS-PAGE)
Cloning: expressed in Escherichia coli BL21(DE3) cells
Purification: Q-Sepharose column chromatography, Ni-Sepharose column chromatography, and S-200 gel filtration
Names used: L-tyrosine hydroxylase; Orf13

Goldfeder, M.; Kanteev, M.; Adir, N.; Fishman, A. Influencing the monophenolase/diphenolase activity ratio in tyrosinase (2013), Biochim. Biophys. Acta, 1834, 629-633.
Organisms: Priestia megaterium
Protein: B2ZB02
Natural substrates and products: L-DOPA + O2 -> L-dopachrome + H2O; L-tyrosine + O2 -> dopaquinone + H2O
KM: 0.05 mM for L-tyrosine (wild type enzyme, in 50 mM Tris HCl buffer pH 7.5, 0.01 mM CuSO4, at 28°C); 0.5 mM for L-tyrosine (mutant enzyme V218G, in 50 mM Tris HCl buffer pH 7.5, 0.01 mM CuSO4, at 28°C); 0.8 mM for L-Dopa (wild type enzyme, in 50 mM Tris HCl buffer pH 7.5, 0.01 mM CuSO4, at 28°C); 1 mM for L-Dopa (mutant enzyme V218G, in 50 mM Tris HCl buffer pH 7.5, 0.01 mM CuSO4, at 28°C); 1.1 mM for L-Dopa (mutant enzyme V218F, in 50 mM Tris HCl buffer pH 7.5, 0.01 mM CuSO4, at 28°C); 1.4 mM for L-tyrosine (mutant enzyme V218F, in 50 mM Tris HCl buffer pH 7.5, 0.01 mM CuSO4, at 28°C)
kcat: 4 s-1 for L-tyrosine (wild type enzyme, in 50 mM Tris HCl buffer pH 7.5, 0.01 mM CuSO4, at 28°C); 16.7 s-1 for L-tyrosine (mutant enzyme V218G, in 50 mM Tris HCl buffer pH 7.5, 0.01 mM CuSO4, at 28°C); 21 s-1 for L-Dopa (wild type enzyme, in 50 mM Tris HCl buffer pH 7.5, 0.01 mM CuSO4, at 28°C); 31.1 s-1 for L-Dopa (mutant enzyme V218F, in 50 mM Tris HCl buffer pH 7.5, 0.01 mM CuSO4, at 28°C); 44.1 s-1 for L-tyrosine (mutant enzyme V218F, in 50 mM Tris HCl buffer pH 7.5, 0.01 mM CuSO4, at 28°C); 73.3 s-1 for L-Dopa (mutant enzyme V218G, in 50 mM Tris HCl buffer pH 7.5, 0.01 mM CuSO4, at 28°C)
kcat/KM: 11.9 mM-1 s-1 for L-tyrosine (mutant enzyme V218G, in 50 mM Tris HCl buffer pH 7.5, 0.01 mM CuSO4, at 28°C); 19.1 mM-1 s-1 for L-Dopa (wild type enzyme, in 50 mM Tris HCl buffer pH 7.5, 0.01 mM CuSO4, at 28°C); 55.1 mM-1 s-1 for L-tyrosine (mutant enzyme V218F, in 50 mM Tris HCl buffer pH 7.5, 0.01 mM CuSO4, at 28°C); 62.1 mM-1 s-1 for L-Dopa (mutant enzyme V218F, in 50 mM Tris HCl buffer pH 7.5, 0.01 mM CuSO4, at 28°C); 73.7 mM-1 s-1 for L-Dopa (mutant enzyme V218G, in 50 mM Tris HCl buffer pH 7.5, 0.01 mM CuSO4, at 28°C); 80 mM-1 s-1 for L-tyrosine (wild type enzyme, in 50 mM Tris HCl buffer pH 7.5, 0.01 mM CuSO4, at 28°C)
Variants: V218F (the monophenolase activity of the mutant on L-tyrosine improves, as the Vmax and kcat values increase 4.2fold. Th same values for diphenolase activity on L-Dopa, however, decrease 2.1fold); V218G (in this mutant, the Vmax and kcat values towards L-tyrosine increase by 7.8fold and towards L-DOPA by 1.7fold, respectively)

Wang, Y.; Curtis-Long, M.; Lee, B.; Yuk, H.; Kim, D.; Tan, X.; Park, K. Inhibition of tyrosinase activity by polyphenol compounds from Flemingia philippinensis roots (2014), Bioorg. Med. Chem., 22, 1115-1120.
Organisms: Agaricus bisporus
Natural substrates and products: L-DOPA + O2 -> dopaquinone + H2O; L-tyrosine + O2 -> dopaquinone + H2O
Inhibitors (-): flemichin D (competitive inhibition); fleminchalcone A (i.e. 1-(5-hydroxy-2,2-dimethyl-3,4-dihydro-2H-chroman-8-yl)-3-(4-methoxyphenyl)-propan-1-one, competitive inhibition); fleminchalcone B (i.e. 1-(3,5-dihydroxy-2,2-dimethylchroman-6-yl)-3-(4-methoxyphenyl)propan-1-one, competitive inhibition); fleminchalcone C (i.e. 1-(5-hydroxy-8-(2-hydroxypropan-2-yl)-2,2-dimethyl-7,8-dihydro-2H-furo[2,3-h]chromen-6-yl)-3-(4-methoxyphenyl)propan-1-one, competitive inhibition); khonklonginol H (competitive inhibition); kojic acid; lupinifolin (competitive inhibition)
IC50: 0.00101 mM for fleminchalcone A (with L-tyrosine as substrate, in 0.05 M phosphate buffer (pH 6.8), at 30°C); 0.00128 mM for fleminchalcone C (with L-tyrosine as substrate, in 0.05 M phosphate buffer (pH 6.8), at 30°C); 0.00179 mM for flemichin D (with L-tyrosine as substrate, in 0.05 M phosphate buffer (pH 6.8), at 30°C); 0.00496 mM for khonklonginol H (with L-tyrosine as substrate, in 0.05 M phosphate buffer (pH 6.8), at 30°C); 0.00522 mM for fleminchalcone C (with L-DOPA as substrate, in 0.05 M phosphate buffer (pH 6.8), at 30°C); 0.00748 mM for flemichin D (with L-DOPA as substrate, in 0.05 M phosphate buffer (pH 6.8), at 30°C); 0.0112 mM for lupinifolin (with L-tyrosine as substrate, in 0.05 M phosphate buffer (pH 6.8), at 30°C); 0.0123 mM for kojic acid (with L-tyrosine as substrate, in 0.05 M phosphate buffer (pH 6.8), at 30°C); 0.0184 mM for fleminchalcone B (with L-tyrosine as substrate, in 0.05 M phosphate buffer (pH 6.8), at 30°C); 0.0195 mM for fleminchalcone A (with L-DOPA as substrate, in 0.05 M phosphate buffer (pH 6.8), at 30°C); 0.0204 mM for khonklonginol H (with L-DOPA as substrate, in 0.05 M phosphate buffer (pH 6.8), at 30°C); 0.0326 mM for fleminchalcone B (with L-DOPA as substrate, in 0.05 M phosphate buffer (pH 6.8), at 30°C); 0.0373 mM for kojic acid (with L-DOPA as substrate, in 0.05 M phosphate buffer (pH 6.8), at 30°C); 0.0841 mM for lupinifolin (with L-DOPA as substrate, in 0.05 M phosphate buffer (pH 6.8), at 30°C)

Molloy, S.; Nikodinovic-Runic, J.; Martin, L.B.; Hartmann, H.; Solano, F.; Decker, H.; OConnor, K.E. Engineering of a bacterial tyrosinase for improved catalytic efficiency towards D-tyrosine using random and site directed mutagenesis approaches (2013), Biotechnol. Bioeng., 110, 1849-1857.
Organisms: Ralstonia solanacearum
Protein: RSc0337 (Q8Y2J8)
Natural substrates and products: D-tyrosine + O2 -> dopaquinone + H2O; L-tyrosine + O2 -> dopaquinone + H2O; monophenol + O2 -> o-diphenol + H2O; o-diphenol + O2 -> o-quinone + H2O
Cofactors: heme
KM: 0.6 mM for L-tyrosine (random mutant enzyme RV145, at pH 7.0 and 30°C); 0.9 mM for L-tyrosine (random mutant enzyme RVC10, at pH 7.0 and 30°C); 1 mM for L-tyrosine (random mutant enzyme C10-N322S, at pH 7.0 and 30°C); 1.2 mM for D-tyrosine (random mutant enzyme RV145, at pH 7.0 and 30°C); 1.9 mM for D-tyrosine (random mutant enzyme RVC10, at pH 7.0 and 30°C); 2.1 mM for L-tyrosine (wild type enzyme, at pH 7.0 and 30°C); 2.4 mM for D-tyrosine (random mutant enzyme C10-N322S, at pH 7.0 and 30°C); 3.5 mM for D-tyrosine (random mutant enzyme C10-T183I, at pH 7.0 and 30°C); 5.1 mM for D-tyrosine (random mutant enzyme 145-Y119F, at pH 7.0 and 30°C); 6.2 mM for D-tyrosine (wild type enzyme, at pH 7.0 and 30°C); 6.3 mM for D-tyrosine (random mutant enzyme C10-T359M, at pH 7.0 and 30°C); 6.9 mM for D-tyrosine (random mutant enzyme 145-D317Y, at pH 7.0 and 30°C); 7.3 mM for D-tyrosine (random mutant enzyme C10-F185Y, at pH 7.0 and 30°C); 9.6 mM for D-tyrosine (random mutant enzyme 145-L330V, at pH 7.0 and 30°C); 15 mM for D-tyrosine (random mutant enzyme 145-V153A, at pH 7.0 and 30°C)
kcat: 0.3 s-1 for D-tyrosine (wild type enzyme, at pH 7.0 and 30°C); 0.63 s-1 for D-tyrosine (random mutant enzyme RVC10, at pH 7.0 and 30°C); 0.92 s-1 for L-tyrosine (random mutant enzyme RV145, at pH 7.0 and 30°C); 0.97 s-1 for D-tyrosine (random mutant enzyme RV145, at pH 7.0 and 30°C); 1.03 s-1 for L-tyrosine (random mutant enzyme RVC10, at pH 7.0 and 30°C); 1.22 s-1 for D-tyrosine (random mutant enzyme C10-N322S, at pH 7.0 and 30°C); 1.24 s-1 for L-tyrosine (random mutant enzyme C10-N322S, at pH 7.0 and 30°C); 1.27 s-1 for D-tyrosine (random mutant enzyme 145-Y119F, at pH 7.0 and 30°C); 1.35 s-1 for D-tyrosine (random mutant enzyme 145-D317Y, at pH 7.0 and 30°C); 1.37 s-1 for D-tyrosine (random mutant enzyme C10-T183I, at pH 7.0 and 30°C); 1.37 s-1 for D-tyrosine (random mutant enzyme C10-T359M, at pH 7.0 and 30°C); 1.42 s-1 for L-tyrosine (wild type enzyme, at pH 7.0 and 30°C); 1.63 s-1 for D-tyrosine (random mutant enzyme 145-L330V, at pH 7.0 and 30°C); 1.7 s-1 for D-tyrosine (random mutant enzyme C10-F185Y, at pH 7.0 and 30°C); 2.1 s-1 for D-tyrosine (random mutant enzyme 145-V153A, at pH 7.0 and 30°C)
kcat/KM: 0.05 mM-1 s-1 for D-tyrosine (wild type enzyme, at pH 7.0 and 30°C); 0.14 mM-1 s-1 for D-tyrosine (random mutant enzyme 145-V153A, at pH 7.0 and 30°C); 0.17 mM-1 s-1 for D-tyrosine (random mutant enzyme 145-L330V, at pH 7.0 and 30°C); 0.2 mM-1 s-1 for D-tyrosine (random mutant enzyme 145-D317Y, at pH 7.0 and 30°C); 0.22 mM-1 s-1 for D-tyrosine (random mutant enzyme C10-T359M, at pH 7.0 and 30°C); 0.23 mM-1 s-1 for D-tyrosine (random mutant enzyme C10-F185Y, at pH 7.0 and 30°C); 0.25 mM-1 s-1 for D-tyrosine (random mutant enzyme 145-Y119F, at pH 7.0 and 30°C); 0.33 mM-1 s-1 for D-tyrosine (random mutant enzyme RVC10, at pH 7.0 and 30°C); 0.39 mM-1 s-1 for D-tyrosine (random mutant enzyme C10-T183I, at pH 7.0 and 30°C); 0.51 mM-1 s-1 for D-tyrosine (random mutant enzyme C10-N322S, at pH 7.0 and 30°C); 0.67 mM-1 s-1 for L-tyrosine (wild type enzyme, at pH 7.0 and 30°C); 0.8 mM-1 s-1 for D-tyrosine (random mutant enzyme RV145, at pH 7.0 and 30°C); 1.12 mM-1 s-1 for L-tyrosine (random mutant enzyme RVC10, at pH 7.0 and 30°C); 1.24 mM-1 s-1 for L-tyrosine (random mutant enzyme C10-N322S, at pH 7.0 and 30°C); 1.42 mM-1 s-1 for L-tyrosine (random mutant enzyme RV145, at pH 7.0 and 30°C)
Variants: 145-D317Y (the overall catalytic efficiency for the variant has improved compared to the wild type for D-tyrosine); 145-L330V (the overall catalytic efficiency for the variant has improved compared to the wild type for D-tyrosine); 145-V153A (the overall catalytic efficiency for the variant has improved compared to the wild type for D-tyrosine); 145-Y119F (the overall catalytic efficiency for the variant has improved compared to the wild type for D-tyrosine); C10-F185Y (the overall catalytic efficiency for the variant has improved compared to the wild type for D-tyrosine); C10-N322S (the overall catalytic efficiency for the variant has improved compared to the wild type for D-tyrosine); C10-T183I (the overall catalytic efficiency for the variant has improved compared to the wild type for D-tyrosine); C10-T359M (the overall catalytic efficiency for the variant has improved compared to the wild type for D-tyrosine); RV145 (the random mutation variant exhibits a 3.2fold increase in kcat, respectively, compared to the wild type while the Km is 5.2fold lower. The overall catalytic efficiency for the variant has improved 16fold compared to the wild type for D-tyrosine); RVC10 (the random mutation variant exhibits a 2.1fold increase in kcat, respectively, compared to the wild type while the Km is 3.2fold lower. The overall catalytic efficiency for the variant has improved 6.7fold compared to the wild type for D-tyrosine)
Subunits: x * 55000, SDS-PAGE
Molecular weight: 55000 Da (x * 55000, SDS-PAGE)
Cloning: expressed in Escherichia coli BL21(DE3) cells
Names used: catecholase; monophenol monooxygenase; monophenol, L-DOPA: oxygen oxidoreductase; polyphenol oxidase; PPO